PKM (Homo sapiens): relations recorded in PhosphoSitePlus

PKM controls phosphorylation of AKT1S1 [PMID 18372248, 18452278, 18669648, 19413330, 19415658, 19651622 and 27 more]; BUB3 [PMID 16946300, 24316223, 25814448]; H3C1 [PMID 18066052, 18243098, 19407812, 20860994, 20948546, 21357687 and 11 more]; H3C10 [PMID 18066052, 18243098, 19407812, 20860994, 20948546, 21357687 and 11 more]; H3C11 [PMID 18066052, 18243098, 19407812, 20860994, 20948546, 21357687 and 11 more]; H3C12 [PMID 18066052, 18243098, 19407812, 20860994, 20948546, 21357687 and 11 more]; H3C2 [PMID 18066052, 18243098, 19407812, 20860994, 20948546, 21357687 and 11 more]; H3C3 [PMID 18066052, 18243098, 19407812, 20860994, 20948546, 21357687 and 11 more]; H3C4 [PMID 18066052, 18243098, 19407812, 20860994, 20948546, 21357687 and 11 more]; H3C6 [PMID 18066052, 18243098, 19407812, 20860994, 20948546, 21357687 and 11 more]; H3C7 [PMID 18066052, 18243098, 19407812, 20860994, 20948546, 21357687 and 11 more]; H3C8 [PMID 18066052, 18243098, 19407812, 20860994, 20948546, 21357687 and 11 more]; MDM2 [PMID 11504915, 11715018, 11850850, 11960368, 11983168, 15001356 and 50 more]; MYL2 [PMID 19764811, 20833797, 22673903, 25412762]; RBBP8 [PMID 30297868]; SNAP23 [PMID 12930825, 28067230, 29352103, 29771640, 32949647, 33213278]; SREBF1 [PMID 29514980]; STAT3 [PMID 8626374, 9305919, 9724754, 10521505, 10542198, 10660304 and 401 more].
PKM has its phosphorylation controlled by AKT1 [PMID 16964243, 17287340, 18088087, 18187866, 18212344, 18578522 and 63 more]; ATM [PMID 17525332, 29262861, 30297868]; AURKA [PMID 17287340, 21712546, 23911959, 25412762, 27281782, 36198360]; AURKB [PMID 17287340, 21712546, 23911959, 25412762, 27281782, 36198360]; CDK1 [PMID 16964243, 17287340, 18088087, 18187866, 18212344, 18578522 and 62 more]; CDK5 [PMID 16964243, 17287340, 18088087, 18187866, 18212344, 18578522 and 62 more]; CDK6 [PMID 16964243, 17287340, 18088087, 18187866, 18212344, 18578522 and 62 more]; CHEK2 [PMID 19764811, 21712546, 21983960, 23749302, 24719451, 25850435 and 2 more]; EEF2K [PMID 19764811, 23312004, 23911959, 24719451, 25159151, 32054489]; EGFR [PMID 16493040, 17646646, 18180459, 19690332, 20090780, 21552520 and 15 more]; GSK3B [PMID 17525332, 29262861, 30297868]; MAPK1 [PMID 16964243, 17287340, 18088087, 18187866, 18212344, 18578522 and 62 more]; MAPK3 [PMID 16964243, 17287340, 18088087, 18187866, 18212344, 18578522 and 62 more]; MAPK8 [PMID 26258887]; PIM2 [PMID 21712546, 24142698]; PRKCE [PMID 15592455, 16464493, 16497976, 16946300, 17360941, 17646646 and 31 more]; TRIB2 [PMID 16964243, 17287340, 18088087, 18187866, 18212344, 18578522 and 62 more].